A drug

## Properties
Formula: C13H13N3O3
Exact mass: 259.0957
Mol weight: 259.26

## Efficacy
Anthelmintic

The drug described above: Cyclobendazole (USAN)
KEGG drug D03623
Also called: Ciclobendazole (INN)

## Classification
Anatomical Therapeutic Chemical (ATC) classification > P ANTIPARASITIC PRODUCTS, INSECTICIDES AND REPELLENTS > P02 ANTHELMINTICS > P02C ANTINEMATODAL AGENTS > P02CA Benzimidazole derivatives > P02CA04 Ciclobendazole
Antimicrobials > Antiparasitics > Antinematodal agents > Benzimidazole derivatives

## Comment
Benzimidazole derivative
ATC code: P02CA04

## Cross-references
CAS: 31431-43-3
PubChem: 17397727
LigandBox: D03623
NIKKAJI: J20.274F
